4-MHA-THR-VAL-AcmD-Proteins (cpd37237) in ModelSEED biochemistry

formula C31H49N6O13PR2S, charge 0; SMILES *[NH2+][C@@H](COP(=O)([O-])OCC(C)(C)[C@@H](O)C(=O)NCCC(=O)NCCSC(=O)[C@H](NC(=O)[C@@H](NC(=O)c1ccc(C)c(O)c1N)[C@@H](C)O)C(C)C)C(*)=O

Synonyms: a 3-hydroxy-4-methyl-anthranilyl-L-threonyl-D-valyl-[AcmD acyl-carrier protein]

MetaCyc 4-MHA-THR-VAL-AcmD-Proteins

Formed in:
- 2 ATP + L-Valine + L-Threonine + 4-HMA-AcmD-Proteins <=> 2 ADP + 2 Phosphate + 2 H+ + 4-MHA-THR-VAL-AcmD-Proteins (rxn47209)
Consumed in:
- 3 ATP + 2 S-Adenosyl-L-methionine + Glycine + L-Proline + L-Valine + 4-MHA-THR-VAL-AcmD-Proteins <=> 3 ADP + 3 Phosphate + 2 S-Adenosyl-homocysteine + 5 H+ + ACP + 3-hydroxy-4-methyl-anthranilate pentapeptide lactone (rxn46871)